Organism: Homo sapiens
Source: HPA subcellular, reliability

Members (1277):
AARS2, ABCA6, ABCD3, ABCE1, ABCF1, ABCF2, ABHD16B, ACAD9, ACAT1, ACBD5, ACD, ACTL6A, ADAR, ADCYAP1R1, ADD1, ADPRS, ADSL, AEBP2, AFDN, AFG3L2, AGPS, AHNAK, AHNAK2, AHSG, AIMP1, AK9, AKAP12, AKAP9, AKR1C1, AKT2, ALDH18A1, ALDH1A1, ALDH6A1, ALKBH2, ANAPC11, ANKFY1, ANKRD11, ANKRD2, ANKRD34A, ANKRD6, ANKRD61, ANKRD7, AP1G1, APBA2, APBB1IP, APEH, API5, APOOL, AQR, ARFGEF1
ARGLU1, ARHGAP19, ARHGEF1, ARID1A, ARIH2, ARMC10, ARMC6, ARMH1, ARSJ, ARVCF, ASF1A, ASMTL, ASPH, ASXL2, ATAD2, ATAD3A, ATF1, ATF2, ATF7IP, ATG16L2, ATL3, ATN1, ATP23, ATP5F1B, ATP5IF1, ATPAF2, ATXN2L, AZU1, B2M, B3GAT1, B4GALT1, BABAM1, BAD, BAIAP2, BAIAP2L1, BATF, BAZ2A, BCAP31, BCL2, BCL2L13, BCLAF1, BCOR, BDP1, BIN2, BIRC7, BMP2, BMP6, BMS1, BNC1, BOD1L1
BOP1, BPTF, BRD2, BRD4, BRD7, BRD9, BRIX1, BUB3, BUD13, BYSL, C11orf52, C12orf57, C15orf39, C19orf47, C1orf174, C1orf52, C2orf42, C9orf78, CACYBP, CALD1, CALU, CANX, CAPRIN1, CARM1, CARS1, CAST, CAT, CATSPER3, CAVIN2, CBFA2T3, CBX4, CBX5, CBX8, CCAR2, CCDC124, CCDC14, CCDC174, CCDC47, CCDC86, CCDC88C, CCDC90B, CCDC93, CCM2, CCN3, CCNA2, CCNB1, CCNB2, CCND2, CCNK, CCR7
CCZ1, CCZ1B, CD24, CD2BP2, CD36, CD84, CDAN1, CDC27, CDCA5, CDK12, CDK2, CDKL1, CDKN2AIP, CDKN3, CEBPB, CELF1, CELSR1, CENPB, CEP250, CERT1, CFAP68, CGGBP1, CHAMP1, CHD1L, CHD2, CHD4, CHD8, CHGB, CHIC2, CIAO2A, CIZ1, CLK2, CLSPN, CLTC, CMTR1, CNDP2, CNN3, COA3, COG5, COL15A1, COMT, COPB1, COPE, COPS5, COQ8B, COX20, COX5B, COX6C, COX7A2L, CPSF6
CREB1, CREBBP, CRKL, CRTC2, CRTC3, CRYAB, CS, CSE1L, CSF2, CSK, CSTF1, CSTF2, CSTF3, CTBP1, CTNNB1, CTNND1, CTR9, CTSA, CUL4B, CUTC, CWC25, CWC27, CXXC1, CYB5A, CYP27C1, DAB1, DAB2, DAP3, DARS1, DAXX, DBR1, DCAF11, DCX, DDB1, DDI2, DDO, DDX11, DDX18, DDX20, DDX21, DDX39B, DDX3X, DDX3Y, DDX42, DDX50, DDX55, DEF6, DENND2C, DERPC, DHODH
DHX15, DHX33, DHX9, DNAH8, DNAJB2, DNAJB4, DNAJC8, DOCK3, DOCK5, DOK2, DOK7, DOT1L, DPF3, DRAM2, DSC3, DTNBP1, DUS2, DYRK4, EBAG9, EBNA1BP2, ECHS1, ECI1, ECI2, ECT2, EDC4, EDEM1, EFCAB13, EGR1, EHBP1, EIF2AK2, EIF2B5, EIF2S1, EIF3G, EIF4E2, EIF4ENIF1, EIF4G1, EIF4G2, ELF3, ELK1, ELOVL5, ELP3, EMD, ENAH, ENO1, ENO2, ENO3, EP300, EPB41L2, EPB41L5, EPHX2
EPPK1, EPS15, ERAL1, ERBB2, ERGIC1, ERRFI1, ESRP1, ESRP2, ETFA, ETFB, ETHE1, ETS2, ETV5, EXO1, EXOSC5, EXOSC9, EZHIP, FAF1, FAF2, FAHD1, FAM114A1, FAM120A, FAM131B, FAM133B, FAM193B, FAM200C, FAM217B, FAM222B, FAM241A, FAM3C, FAM50A, FAM50B, FANCI, FASN, FAU, FBLIM1, FBXL3, FBXO32, FCHO1, FDX1, FDXR, FEM1C, FGA, FGB, FGD1, FHL2, FIP1L1, FLG, FLII, FLYWCH1
FMR1, FN3K, FNBP4, FOSL2, FOXL2NB, FOXO3, FOXP2, FOXP4, FTCDNL1, FTSJ3, FUBP1, FXR1, FYCO1, FZD7, G3BP1, G3BP2, G6PD, GABPA, GAP43, GAPDH, GATAD1, GATAD2A, GATAD2B, GCC2, GCN1, GDF15, GEMIN5, GET3, GET4, GFER, GGA2, GIGYF2, GINS3, GLI1, GLT1D1, GMEB1, GMEB2, GMIP, GNL3, GOLGA1, GOLGA2, GOLGB1, GOLIM4, GOLM1, GOLM2, GON4L, GORASP2, GPATCH4, GPI, GPKOW
GPRC5A, GPS1, GRN, GRPEL2, GRSF1, GRWD1, GSPT2, GTF2A2, GTF2E1, GTF2E2, GTF2I, GTF3C5, GTPBP8, HACD3, HADHA, HARBI1, HARS1, HCCS, HDAC1, HDGF, HDHD3, HDHD5, HEATR1, HEATR3, HECTD1, HEMGN, HEXIM1, HIBCH, HIF1A, HINT2, HK1, HKDC1, HLF, HLTF, HMG20B, HMMR, HNF4G, HNRNPA0, HNRNPA1, HNRNPA2B1, HNRNPA3, HNRNPAB, HNRNPC, HNRNPD, HNRNPDL, HNRNPF, HNRNPH1, HNRNPH2, HNRNPK, HNRNPL
HNRNPM, HNRNPR, HNRNPUL1, HNRNPUL2, HOXA9, HOXB1, HOXB13, HOXC9, HOXD1, HSD17B4, HSD3B7, HSDL2, HSP90AA1, HSP90B1, HSPB1, HSPD1, HSPH1, HTATSF1, IARS2, ID1, IDH3A, IDH3B, IER2, IFIT1, IGF2BP2, IK, IKBIP, IKBKG, ILF3, IMMP1L, IMMT, IMP4, ING3, INO80, INTS9, IRF2, IRF2BP2, IRF2BPL, IRF8, ISY1, ITCH, ITM2B, IWS1, JADE2, JPH1, JUN, JUND, KAT2B, KCMF1, KCNQ1
KDM1B, KDM3B, KDM5C, KGD4, KHDRBS1, KHSRP, KIAA1143, KIF2A, KLF3, KLHDC3, KLHDC8B, KLHL7, KLHL8, KLRG1, KMT5C, KNOP1, KNSTRN, KPNA1, KPNA4, KPNB1, KRI1, KRR1, KRT13, KRT14, KRT17, KRT6A, KRT80, KTN1, L1TD1, L2HGDH, LAD1, LAMP3, LARP4, LARP4B, LAX1, LCOR, LEO1, LLPH, LONP1, LOXL2, LRCH3, LRPAP1, LRRC32, LRRC42, LRRC59, LSAMP, LSM2, LSR, LTN1, LTV1
LUC7L3, LYAR, LYSMD1, MAB21L2, MAEA, MAFK, MAGED2, MALRD1, MALSU1, MAN1A2, MAN2C1, MANBA, MAP2, MAPK8IP1, MASP1, MASTL, MAVS, MAZ, MBD6, MBNL1, MCCC1, MCCC2, MCL1, MCM4, MCM5, MCTP2, MDH2, MED10, MED19, MED6, MEF2D, MEFV, METTL13, METTL17, MGMT, MIA3, MIDEAS, MIER1, MIER3, MIF, MINDY1, MINDY2, MIOS, MIPEP, MISP, MLH1, MMS19, MNAT1, MNT, MOCS1
MORC3, MORC4, MORF4L2, MPC1, MPHOSPH10, MRE11, MRPL10, MRPL45, MRPL9, MSL1, MSN, MSRB1, MSTO1, MTA1, MTA2, MTDH, MTF1, MTHFD1, MTHFD1L, MTIF2, MTUS1, MVP, MXRA7, MYC, MYCL, MYH11, MYLK, MYO19, MYO1B, MYO1C, MYO1F, MYOD1, MYT1, NAA16, NAALADL2, NABP1, NABP2, NACC1, NAF1, NANS, NAP1L2, NASP, NAT10, NCAM1, NCF4, NCL, NCOA1, NDUFAF2, NDUFB8, NDUFV3
NECAB1, NEDD8, NEFM, NEIL3, NELFE, NES, NF2, NFAT5, NFIA, NFIC, NFKB2, NFKBIA, NFRKB, NIBAN2, NID2, NIFK, NMRAL1, NMRK2, NOC2L, NOC3L, NOL4L, NOL6, NOLC1, NOM1, NONO, NOP14, NOP16, NOP2, NOP56, NOP58, NOSIP, NPAT, NPM1, NQO1, NR1H2, NR2C2, NRM, NSA2, NSDHL, NSG2, NSMCE4A, NSUN5, NTMT1, NUB1, NUCB2, NUDT22, NUFIP1, NUP153, NUP155, NUP50
NVL, NXF1, OCIAD2, OGDH, OGG1, OLA1, OPTN, OSBPL5, OXCT1, P4HA2, PABPC4, PAIP1, PALM, PANX1, PASD1, PAX3, PAX6, PAX8, PBRM1, PBX1, PC, PCBD1, PCDH7, PCGF1, PCK2, PCNA, PCNP, PDAP1, PDCL3, PDIA3, PDLIM7, PDPK1, PDS5A, PDS5B, PDXDC1, PDXK, PELP1, PES1, PFKFB2, PFKFB3, PGGHG, PHACTR3, PHAX, PHB2, PHF12, PHF5A, PHGDH, PHLPP2, PHOX2B, PIAS2
PICALM, PIGN, PIMREG, PITX2, PKM, PKNOX2, PKP2, PKP3, PKP4, PLCH1, PLEKHA1, PLEKHA3, PLEKHA7, PLEKHG1, PLIN4, PLPBP, PM20D2, PML, PMPCA, PMPCB, PNKD, PNPLA2, POGK, POLD2, POLDIP3, POLE, POLE4, POLH, POLK, POLN, POLR1A, POLR1G, POLR2A, POLR2I, POLR3C, POLR3D, POLR3E, POM121, POU2F2, POU3F1, POU3F3, PPARG, PPFIBP1, PPIL2, PPIL4, PPM1G, PPP1R10, PPP1R26, PPP1R8, PPP4R2
PPP6R1, PPP6R3, PPRC1, PRCC, PRKCA, PRKCD, PRKCQ, PRKDC, PRM1, PRMT7, PROB1, PROX1, PRPF19, PRPF3, PRPF38A, PRPF4, PRPF40A, PRR14, PRRC2C, PSAPL1, PSAT1, PSIP1, PSMB2, PSMD3, PSMF1, PSMG1, PSPC1, PTMA, PTPA, PTPMT1, PUF60, PUM1, PUM2, PUSL1, PWWP2B, PXN, QARS1, RAB11FIP1, RAB30, RAB5C, RABGAP1, RACGAP1, RAD21, RAD54L, RAD9A, RAI1, RALY, RALYL, RANBP1, RANBP3
RARB, RBBP4, RBBP6, RBBP7, RBIS, RBL1, RBM10, RBM12, RBM15, RBM15B, RBM18, RBM22, RBM24, RBM25, RBM3, RBM48, RBM7, RBMS1, RC3H2, RCC1, RCCD1, RCN2, RCOR1, RCOR3, RDH14, RECQL4, RELA, RFC1, RFC4, RFWD3, RFX1, RFXANK, RHBDD2, RHOXF1, RIMOC1, RIPK2, RMDN3, RNASEH2A, RNASEH2B, RNF168, RNF169, RNF2, RNF20, RNF208, RNH1, RP9, RPA1, RPA2, RPAP3, RPL10
RPL13, RPL19, RPL24, RPL27, RPL27A, RPN1, RPS16, RPS24, RPS26, RPS3A, RPS6, RPS6KA5, RPS8, RRBP1, RRM2B, RRP1, RRP1B, RRP36, RSF1, RSL24D1, RTCA, RTN4, RUNDC3A, RUNX1, RUNX2, RUSC1, S100A3, S100A6, SAE1, SAFB, SAGE1, SALL4, SAMD4B, SAP30BP, SARG, SARS1, SART1, SCAF11, SCAF4, SCAF8, SCD, SCLY, SCRIB, SDC2, SEC23IP, SELENOS, SEPTIN9, SERBP1, SERPINA1, SERTM1
SESTD1, SET, SETD5, SETD7, SF3A1, SF3B1, SF3B2, SF3B5, SFMBT1, SFPQ, SFXN1, SFXN3, SGK1, SGO2, SH2D4A, SH3BP5, SH3RF2, SHC1, SHOX, SIPA1L1, SIVA1, SKIC8, SLAIN2, SLC16A1, SLC1A4, SLC25A24, SLC29A3, SLC2A1, SLC30A6, SLC35E1, SLC38A10, SLTM, SMAD3, SMAD9, SMARCAD1, SMARCC1, SMARCC2, SMARCD2, SMARCD3, SMC1A, SMCR8, SMNDC1, SNAPC1, SND1, SNRNP70, SNRPC, SNW1, SNX1, SNX17, SNX2
SOAT1, SOD1, SON, SOX12, SOX13, SOX2, SOX3, SOX8, SOX9, SP1, SP4, SPACA4, SPAG9, SPATA13, SPATS2, SPATS2L, SPC25, SPEN, SPINK5, SPINT2, SPP1, SPTY2D1, SREBF1, SREK1, SRRM1, SRRM2, SRRT, SRSF7, SSBP2, ST13, STAC3, STAT1, STAT3, STAT5A, STAU1, STIM1, STK11IP, STRAP, STX12, STX16, STXBP2, STXBP5, SUCLA2, SUGP2, SULT2B1, SUN1, SURF6, SYAP1, SYNDIG1, SYNPO2
TACO1, TAF13, TAF15, TAF4, TAF8, TAF9, TAL1, TARDBP, TASOR, TASOR2, TBC1D10A, TBC1D23, TBC1D2B, TBC1D4, TBK1, TBL3, TBRG1, TBRG4, TCEAL1, TCERG1, TCF3, TCF7, TCL1A, TCOF1, TDRD3, TEAD1, TEFM, TESK2, TFAM, TFAP2A, TFB2M, TGFB3, TGIF2, THAP8, THOC1, THRAP3, THUMPD3, TIMM10, TIMM44, TIMMDC1, TINF2, TJAP1, TJP1, TJP2, TJP3, TKT, TKTL1, TLX3, TMA16, TMEM165
TMEM179B, TMEM63A, TMEM63B, TMEM71, TMPO, TNFAIP8, TNIP2, TNS1, TNS3, TNS4, TOE1, TOMM20, TOMM22, TOMM40, TOMM70, TOP2B, TOR1AIP2, TOX3, TP53, TP53BP1, TP53BP2, TP63, TP73, TPR, TRA2B, TRAF2, TRAP1, TRAPPC14, TRAT1, TRERF1, TRIM11, TRIM24, TRIM28, TRMT6, TSC2, TSHZ3, TSNAX, TSPAN2, TSPO2, TTC1, TTC19, TTC39A, TTC4, TUBA1A, TUBA1B, TUBA1C, TUBA3C, TUBA3D, TUBA3E, TUBA4A
TUBB2A, TUBB4A, TUBB4B, TUFM, TXN, TXN2, TXNDC9, TXNL1, TXNRD3, TYR, U2AF1, UBA5, UBA6, UBE2M, UBE2V1, UBN2, UBTF, UBXN7, UHRF2, UPF3A, UPF3B, UPP1, UQCRC2, UQCRQ, URB2, USF1, USH1C, USP36, UTP6, VAPA, VAPB, VCL, VCP, VEZF1, VGF, VIL1, VPS26A, VPS37C, VPS54, VTI1B, VWA5A, WAC, WARS1, WASHC4, WDHD1, WDR26, WDR27, WDR3, WDR33, WDR5
WDR55, WIZ, WRAP53, WRN, WT1, WTAP, XNDC1N, XPC, XPNPEP1, XPO1, XPO5, XPOT, XRCC1, XRCC3, XRCC4, XRCC6, XRN2, YIF1A, YIPF3, YTHDF2, ZBTB10, ZBTB11, ZBTB12, ZBTB20, ZBTB21, ZBTB25, ZBTB33, ZBTB38, ZBTB7B, ZBTB8B, ZC3H14, ZC3H15, ZC3H18, ZC3H4, ZC3HAV1L, ZCCHC7, ZCCHC8, ZDHHC22, ZFP91, ZFPL1, ZFYVE16, ZFYVE9, ZHX2, ZMYM3, ZNF131, ZNF134, ZNF207, ZNF217, ZNF22, ZNF281
ZNF300, ZNF317, ZNF335, ZNF34, ZNF394, ZNF423, ZNF432, ZNF444, ZNF500, ZNF512B, ZNF521, ZNF554, ZNF560, ZNF593, ZNF594, ZNF609, ZNF621, ZNF672, ZNF687, ZNF692, ZNF771, ZNF789, ZNF830, ZRANB2, ZSCAN26, ZWINT, ZZZ3

Category: Enhanced